geranylhydroquinone,[reduced NADPH---hemoprotein reductase]:oxygen oxidoreductase (3''-hydroxylating)
KEGG reaction R09042

Equation
Geranylhydroquinone + [Reduced NADPH---hemoprotein reductase] + Oxygen <=> 3''-Hydroxy-geranylhydroquinone + [Oxidized NADPH---hemoprotein reductase] + H2O

Compounds
- H2O (C00001, H2O)
- Oxygen (C00007, O2)
- [Reduced NADPH---hemoprotein reductase] (C03024)
- [Oxidized NADPH---hemoprotein reductase] (C03161)
- Geranylhydroquinone (C10793, C16H22O2)
- 3''-Hydroxy-geranylhydroquinone (C18132, C16H22O3)

Substrate-product pairs
- Geranylhydroquinone / 3''-Hydroxy-geranylhydroquinone (RC01137)

Pathways
- Ubiquinone and other terpenoid-quinone biosynthesis (map00130)
- Biosynthesis of secondary metabolites (map01110)

Enzymes
- geranylhydroquinone 3''-hydroxylase (EC 1.14.14.174)
- Transferred to 1.14.14.174 (EC 1.14.13.116)

Orthologs
- geranylhydroquinone 3''-hydroxylase (CYP76B74, K24441)
